KCC4 (SGD:S000000529)
GO-CAM causal activity model. Organism: Saccharomyces cerevisiae S288C.

Annotated activities:
- KCC4 acts in mitotic morphogenesis checkpoint signaling [PMID 9925642]
- KCC4 acts in septin ring assembly [PMID 9925642]
- KCC4 acts in budding cell bud growth [PMID 9925642]
- KCC4 has protein kinase activity [PMID 16319894]
Other statements:
- KCC4 (located in cellular bud neck septin collar) [PMID 15901837]
- KCC4 (located in cellular bud neck) [PMID 15282802]
- KCC4 (located in incipient cellular bud site) [PMID 15901837]
- KCC4 (located in septin ring) [PMID 15901837]